Caption: Proposed biosynthetic pathway of major avenanthramides in oat (Avena sativa L.) [,,].
Paper: Multiple Antioxidative and Bioactive Molecules of Oats (Avena sativa L.) in Human Health. Il-Sup Kim, et al. Antioxidants (Basel). 2021 Sep;10(9):1454. PMC8471765, F7
Pathway figure: Multiple Antioxidative and Bioactive Molecules of Oats (Avena sativa L.) in Human Health
